Relations of Homo sapiens IGF2-AS in Comparative Toxicogenomics Database, through Pathway Commons

IGF2-AS is affected by Aflatoxin B2 alpha [PMID 30157460]; Copper [PMID 24690739]; Resveratrol [PMID 23557933]; arsenite(3-) [PMID 23974009]; benzo[a]pyrene [PMID 30157460]; benzo[e]pyrene [PMID 30157460]; butanal [PMID 26079696]; copper(II) sulfate [PMID 19549813]; disulfiram [PMID 24690739]; folic acid [PMID 21867686]; gold molecular entity [PMID 34973136]; leflunomide [PMID 28988120]; methapyrilene [PMID 30157460]; mono(2-ethyl-5-hydroxyhexyl) phthalate [PMID 29385630]; mono(2-ethyl-5-oxohexyl) phthalate [PMID 29385630]; mono(2-ethylhexyl) phthalate [PMID 29385630]; triclosan [PMID 30510588].